# Peppermint spirit (USP)
KEGG drug D05433

[Efficacy]
- Pharmaceutic aid (perfume)

[Cross-references]
- PubChem: 47207103
